Reaction: ATP + Fructosephenylalanine <-> ADP + Fructosephenylalanine 6-phosphate (SABIO-RK)

Bacillus subtilis: Phosphotransferases with an alcohol group as acceptor (EC 2.7.1).
  ATP + Fructosephenylalanine => Fructosephenylalanine 6-phosphate + ADP; recombinant; pH 7.1, 30 °C; Km(Fructosephenylalanine) 5e-05 M, Vmax 6.667e-05 katal g^-1, concentration(Fructosephenylalanine) 0.001 M, concentration(unknown compound) 0.0008 mg/ml, concentration(ATP) 0.001 M